# Ciliopathies
Organism: Homo sapiens
Source: DisGeNet, disease

Members (139):
- ACVR2B, AHI1, ALMS1, ANKS6, ARL13B, ARL6, ARMC8, B9D1, B9D2, BBS1, BBS10, BBS12, BBS2, BBS4, BBS5, BBS7, BBS9, C2CD3, CC2D2A, CCDC28B, CCDC39, CCDC40, CCDC65, CCNO, CENPF, CEP104, CEP120, CEP164, CEP290, CEP41, CEP55, CEP83, CFAP410, CFAP53, CFC1, CRB2, CRELD1, CSPP1, DCDC2, DDX59, DNAAF1, DNAAF11, DNAAF19, DNAAF2, DNAAF3, DNAAF4, DNAAF5, DNAH11, DNAH5, DNAI1
- DNAI2, DNAL1, DRC1, DYNC2H1, DYNC2I1, DYNC2I2, DYNC2LI1, DYNLT2B, EVC, EVC2, EXOC3L2, GAS8, GDF1, GLI3, GLIS2, HNF1B, HYDIN, HYLS1, IFT122, IFT140, IFT172, IFT43, IFT52, IFT80, IFT81, INPP5E, INVS, IQCB1, KIAA0586, KIAA0753, KIF7, LBR, LZTFL1, MAPKBP1, MCIDAS, MKKS, MKS1, MUC1, NEK1, NEK8, NME8, NODAL, NPHP1, NPHP3, NPHP4, ODAD1, ODAD2, ODAD3, OFD1, PDE6D
- PKD1, PKD2, PKHD1, POC1B, PRKCSH, RPGRIP1L, RSPH1, RSPH4A, RSPH9, SBDS, SCLT1, SDCCAG8, SEC63, SPAG1, SUFU, TAPT1, TBC1D32, TCTN1, TCTN2, TCTN3, TMEM107, TMEM138, TMEM216, TMEM231, TMEM237, TMEM67, TRAF3IP1, TRIM32, TTC21B, TTC8, TXNDC15, UMOD, WDPCP, WDR19, WDR35, XPNPEP3, ZIC3, ZMYND10, ZNF423